Pathway figure: Curcumin represses lipid accumulation through inhibiting ERK1/2-PPARG signaling pathway and triggering apoptosis in porcine subcutaneous preadipocytes
Paper: Curcumin represses lipid accumulation through inhibiting ERK1/2-PPAR-γ signaling pathway and triggering apoptosis in porcine subcutaneous preadipocytes. Shifeng Pan, et al. Anim Biosci. 2022 May;35(5):763-777. PMC9065776, F8
Candidate Mus musculus genes, from OCR of the figure and alias matching: Fas, Acc, Bax, Bc1

Caption: Proposed mechanism by which CUR inhibited lipid accumulation of PSPA. CUR inhibited adipogenic differentiation through repressing ERK1/2-PPAR-γ signaling pathway and subsequently inhibiting glucose uptake and de novo lipogenesis, and triggering apoptosis via inactivating AKT and increasing the BAX/BCL-2 ratio and Caspase-3 expression. CUR, curcumin; PSPA, porcine subcutaneous preadipocytes; ERK1/2, extracellular signal-regulated kinase 1/2; PPAR-γ, peroxisome proliferation-activity receptor-γ; BCL-2, B-cell lymphoma-2; BAX, BCL-2-associated X.
